Organism: Homo sapiens
Source: DisGeNet, disease

Members (16):
- ATP6AP1, ATP6V1B2, BCL10, BCL2, CREBBP, EBF1, EZH2, IFNA2, KDSR, KMT2D, MTHFR, MTR, MYD88, RRAGC, TNFAIP3, TYMS

Category: Lymphoma, Small Cleaved-Cell, Follicular